Organism: Mus musculus
Source: PhosphoSitePlus regulatory sites

Modified sites with a known effect (1):
- S970 phosphorylation: LQGLSKLsPSTSGPR | function: protein conformation | process: RNA stability, inhibited | PMID 36871759

Protein: Mov10 (Mov10 RISC complex RNA helicase)
Protein type: EC 3.6.4.13; Helicase; RNA processing; RNA-binding; Spliceosome
UniProt: P23249
